Regulon: Sll0822 regulon
Species: Synechocystis sp. PCC 6803
Database: CollecTF
Regulator gene: Q55432

Repressed targets (1):
- MYO_125970: site TTGAACAAAC at NC_020286.1:2859788-2859797, CAT reporter gene assays, EMSA, Motif-discovery, Site directed mutagenesis, PMID 22865847
